# Pyruvate dehydrogenase E1 heterotetramer
Organism: Rattus norvegicus
Complex Portal accession: CPX-378
Also called: pyruvate dehydrogenase E1 complex; E1; PDHE1; pyruvate dehydrogenase (E1); E1p
Assembly: Heterotetramer

The pyruvate dehydrogenase complex catalyzes the overall conversion of pyruvate to acetyl-CoA and CO(2). Eukaryotic PDC is a highly organized multienzyme complex with the core structure formed by 60 subunits of dihydrolipoamide acetyltransferase (E2) and 12 monomers of dihydrolipoamide dehydrogenase-binding protein (E3BP) to which other components of the complex are bound: 20-30 heterotetramers (alpha2beta2) of pyruvate dehydrogenase (E1), 6-12 homodimers of dihydrolipoamide dehydrogenase (E3), 1-2 homo (or hetero) dimers of pyruvate dehydrogenase kinase and 2-3 heterodimers of phosphopyruvate dehydrogenase phosphatase. E1 catalyzes the first irreversible and rate-limiting step in the PDC catalyzed reactions, i.e. the thiamine pyrophosphate (TPP)-dependent decarboxylation of pyruvic acid with formation of 2-a-hydroxyethylidene-TPP and carbon dioxide and reductive acetylation of lipoyl moieties of E2. Heterotetrameric E1 has two active sites that interact with each other during catalysis, each using TPP and magnesium ion as cofactors and each formed on the interface between the alpha and beta subunits.

Properties: Molecular mass = 154 kDa

Gene Ontology: pyruvate dehydrogenase (acetyl-transferring) activity (GO:0004739); pyruvate dehydrogenase complex (GO:0045254); acetyl-CoA biosynthetic process from pyruvate (GO:0006086)

Components:
- magnesium(2+) (CHEBI:18420), 2 copies
- thiamine(1+) diphosphate(3-) (CHEBI:58937), 2 copies
- Pdha1 (Pyruvate dehydrogenase E1 component subunit alpha, somatic form, mitochondrial, UniProt P26284), 2 copies
- Pdhb (Pyruvate dehydrogenase E1 component subunit beta, mitochondrial, UniProt P49432), 2 copies

EC: 1.2.4.1
Evidence: biological system reconstruction evidence based on inference from background scientific knowledge used in manual assertion (ECO:0005547)
References: PMID 11795479